# (Gal)1 (Glc)1 (GlcNAc)1
KEGG glycan G01380

## Properties
* Mass: 545.5
* Composition: (Gal)1 (Glc)1 (GlcNAc)1

## Cross-references
* CCSD
* :
* 2372
* 3441
* 4047
* 4487
* 4796
* 8890
* 9373
* 10876
* 12048
* 12434
* 14584
* 15955
* 16241
* 17300
* 17496
* 18219
* 18735
* 18860
* 22290
* 28976
* 30296
* 31491
* 32920
* 33025
* 33870
* 35737
* 35738
* 38305
* 43489
* 47163
* 47188
* 47191
* 49276
* GlyTouCan:
* G87727XV
* JCGGDB:
* JCGG-STR008700

## References
* Murata T et al. Kinetic studies on endo-beta-galactosidase by a novel colorimetric assay and synthesis of N-acetyllactosamine-repeating oligosaccharide beta-glycosides using its transglycosylation activity. Eur J Biochem 270:3709-19 (2003) PMID:12950254
